Left side:
- 3-phenylpyruvate [keto-phenylpyruvate]: CHEBI:18005; formula C9H7O3, charge -1; SMILES O=C([O-])C(=O)Cc1ccccc1
- L-kynurenine [L-kynurenine zwitterion]: CHEBI:57959; formula C10H12N2O3, charge 0; SMILES Nc1ccccc1C(=O)C[C@H]([NH3+])C(=O)[O-]
Right side:
- 4-(2-aminophenyl)-2,4-dioxobutanoate: CHEBI:58147; formula C10H8NO4, charge -1; SMILES Nc1ccccc1C(=O)CC(=O)C(=O)[O-]
- L-phenylalanine [L-phenylalanine zwitterion]: CHEBI:58095; formula C9H11NO2, charge 0; SMILES [NH3+][C@@H](Cc1ccccc1)C(=O)[O-]
Reaction SMILES (left to right): O=C([O-])C(=O)CC1=CC=CC=C1.NC1=CC=CC=C1C(=O)C[C@H]([NH3+])C(=O)[O-]>>NC1=C(C(=O)CC(=O)C(=O)[O-])C=CC=C1.[NH3+][C@@H](CC1=CC=CC=C1)C(=O)[O-]
Status: approved, chemically balanced.

Enzymes curated in Swiss-Prot (1 proteins, 1 organisms):
- Aedes aegypti (Yellowfever mosquito) (Culex aegypti): HKT, 3-hydroxykynurenine transaminase (Q0IG34; experimental; PMID:12220660)

Literature: PMID:18620547, PMID:12220660, PMID:7493966, PMID:15556614

These participants make up RHEA:66096: 3-phenylpyruvate + L-kynurenine = 4-(2-aminophenyl)-2,4-dioxobutanoate + L-phenylalanine
Comment: RHEA:66096 part of RHEA:66092
